A drug

Properties:
  Formula: C23H29N5O
  Exact mass: 391.2372
  Mol weight: 391.51

Efficacy:
  Anti-ulcerative, Muscarinic acetylcholine receptor antagonist

Pathways of the targets:
  Neuroactive ligand-receptor interaction (hsa04080)
  Cholinergic synapse (hsa04725)
  Gastric acid secretion (hsa04971)

The drug described above: Toquizine (USAN)
KEGG drug D06192

Classification:
  Target-based classification of drugs > G Protein-coupled receptors > Rhodopsin family > Acetylcholine (muscarinic) > CHRM

Cross-references:
  CAS: 7125-71-5
  PubChem: 47207850
  LigandBox: D06192
  J-GLOBAL: J8.896J
